Organism: Homo sapiens

Regulation collected from pathway and interaction resources:
NEUROD1 (Neurogenic differentiation factor 1) induces transcription of [this gene product] [ExTRI, SIGNOR; PMID 21771782, 24619417]
CTCF (Transcriptional repressor CTCF) induces transcription of [this gene product] [ENCODE-proximal, ExTRI, HOCOMOCO, JASPAR, PAZAR, SIGNOR, DoRothEA confidence C; PMID 21771782]
Transcription factors without a cited paper, each regulates transcription of [this gene product]: ETS1 [PAZAR, RegNetwork, TRED, DoRothEA confidence A]; ETV4 [HOCOMOCO, RegNetwork, TRED, DoRothEA confidence C]

Intercellular roles and location: intracellular, transmembrane

Target: MGAT5B
Identifier: Q3V5L5
Protein name: Alpha-1,6-mannosylglycoprotein 6-beta-N-acetylglucosaminyltransferase B